MNXR116323: chloromuconate cycloisomerase

Reaction: 2-chloro-2-(2-chloro-4-methyl-5-oxofuran-2-yl)acetate = H(+) + 2,3-dichloro-5-methyl-muconate
Mass and charge balanced.
Compounds:
- 2-chloro-2-(2-chloro-4-methyl-5-oxofuran-2-yl)acetate (MNXM164119; metacycM:CPD-18473), C7H5Cl2O4, charge -1, SMILES CC1=CC(Cl)(C(Cl)C(=O)[O-])OC1=O
- H(+) (MNXM1; mnx:PROTON), H, charge 1, SMILES [H+]
- 2,3-dichloro-5-methyl-muconate (MNXM9752; metacycM:CPD-10841), C7H4Cl2O4, charge -2, SMILES C/C(=C/C(Cl)=C(/Cl)C(=O)[O-])C(=O)[O-]
EC numbers: 5.5.1.7 (chloromuconate cycloisomerase)

The same reaction in each source database:
- MetaCyc RXN-10103: 2-chloro-2-(2-chloro-4-methyl-5-oxofuran-2-yl)acetate <=> 2,3-dichloro-5-methyl-muconate + H+
- ModelSEED rxn43905: 2-chloro-2-(2-chloro-4-methyl-5-oxofuran-2-yl)acetate = H+ + 2,3-dichloro-5-methyl-muconate
